Reaction: 3',5'-cyclic adenosine monophosphate-2'-phosphate (MNXM147759) + beta-nicotinamide D-ribonucleotide (MNXM355) = NADP(+) (MNXM5)
Not balanced or not checked.
Compounds:
- 3',5'-cyclic adenosine monophosphate-2'-phosphate (MNXM147759; biggM:campp)
- beta-nicotinamide D-ribonucleotide (MNXM355; chebi:14649), C11H14N2O8P, charge -1, SMILES NC(=O)C1=C[N+]([C@@H]2O[C@H](COP(=O)([O-])[O-])[C@@H](O)[C@H]2O)=CC=C1
- NADP(+) (MNXM5; chebi:58349), C21H25N7O17P3, charge -3, SMILES NC(=O)C1=CC=C[N+]([C@@H]2O[C@H](COP(=O)([O-])OP(=O)([O-])OC[C@H]3O[C@@H](N4C=NC5=C4N=CN=C5N)[C@H](OP(=O)([O-])[O-])[C@@H]3O)[C@@H](O)[C@H]2O)=C1

The same reaction in each source database:
- BiGG: NMN C11H14N2O8P + 3',5'-cyclic adenosine monophosphate-2'-phosphate = Nicotinamide adenine dinucleotide phosphate

Names: Nicotinamide adenine dinucleotide phosphate cyclase

Source identifiers: BiGG NADPC
MetaNetX MNXR101889
